apigenin-6,8-di-C-glycopyranoside
Mus musculus, Comparative Toxicogenomics Database, MeSH C530449

Apigenin-6,8-di-C-glycopyranoside binds to protein:
- Ptpn1 (PMID 26014104)

Apigenin-6,8-di-C-glycopyranoside results in decreased expression of protein:
- Vegfa (PMID 21803027)

Interactions in context:
- apigenin-6,8-di-C-glycopyranoside inhibits the reaction [Lipopolysaccharides results in increased secretion of IFNB1 protein] (PMID 31350693)
- apigenin-6,8-di-C-glycopyranoside inhibits the reaction [Dextran Sulfate results in increased secretion of IL1B protein] (PMID 30972795)
- apigenin-6,8-di-C-glycopyranoside inhibits the reaction [Dextran Sulfate results in increased secretion of IL6 protein] (PMID 30972795)
- apigenin-6,8-di-C-glycopyranoside inhibits the reaction [Lipopolysaccharides results in increased phosphorylation of and results in increased expression of IRF3 protein] (PMID 31350693)
- apigenin-6,8-di-C-glycopyranoside inhibits the reaction [Lipopolysaccharides affects the phosphorylation of and affects the expression of and affects the localization of JUN protein] (PMID 31350693)
- apigenin-6,8-di-C-glycopyranoside inhibits the reaction [Lipopolysaccharides results in increased phosphorylation of MAPK1 protein] (PMID 31350693)
- apigenin-6,8-di-C-glycopyranoside inhibits the reaction [Lipopolysaccharides results in increased phosphorylation of MAPK3 protein] (PMID 31350693)
- apigenin-6,8-di-C-glycopyranoside inhibits the reaction [Dextran Sulfate results in increased expression of MMP9 protein] (PMID 30972795)
- apigenin-6,8-di-C-glycopyranoside inhibits the reaction [Dextran Sulfate results in increased activity of MPO protein] (PMID 30972795)
- apigenin-6,8-di-C-glycopyranoside inhibits the reaction [Lipopolysaccharides results in increased expression of MYD88 protein] (PMID 31350693)
- apigenin-6,8-di-C-glycopyranoside inhibits the reaction [Lipopolysaccharides results in decreased expression of NFKBIA protein] (PMID 31350693)
- apigenin-6,8-di-C-glycopyranoside inhibits the reaction [Dextran Sulfate results in increased expression of NOS2 protein] (PMID 30972795)
- apigenin-6,8-di-C-glycopyranoside inhibits the reaction [Dextran Sulfate results in increased expression of PTGS2 protein] (PMID 30972795)
- apigenin-6,8-di-C-glycopyranoside inhibits the reaction [Dextran Sulfate results in increased expression of RELA protein] (PMID 30972795)
- apigenin-6,8-di-C-glycopyranoside inhibits the reaction [Lipopolysaccharides affects the localization of RELA protein] (PMID 21608987, 31350693)
- apigenin-6,8-di-C-glycopyranoside inhibits the reaction [Lipopolysaccharides results in increased expression of TICAM1 protein] (PMID 31350693)
- apigenin-6,8-di-C-glycopyranoside inhibits the reaction [Lipopolysaccharides results in increased expression of TLR4 protein] (PMID 31350693)
- apigenin-6,8-di-C-glycopyranoside inhibits the reaction [Dextran Sulfate results in increased secretion of TNF protein] (PMID 30972795)
- apigenin-6,8-di-C-glycopyranoside inhibits the reaction [Lipopolysaccharides results in increased secretion of TNF protein] (PMID 21608987, 31350693)

Effects on cell and tissue processes:
- apigenin-6,8-di-C-glycopyranoside results in decreased angiogenesis, in Aorta (PMID 21803027)
- apigenin-6,8-di-C-glycopyranoside results in decreased blood coagulation, in Blood, Blood Platelets (PMID 26126169)
- [apigenin-6,8-di-C-glycopyranoside results in increased positive regulation of glucose import] which results in increased uptake of Glucose, in Adipocytes, 3T3-L1 Cells (PMID 26014104)
- apigenin-6,8-di-C-glycopyranoside inhibits the reaction [Lipopolysaccharides results in increased positive regulation of inflammatory response], in Liver (PMID 31350693)
